GabR regulon
Bacillus pumilus SAFR-032, RegPrecise 3

Biological process: Gamma-aminobutyrate utilization
Effector: Pyridoxal-5-phosphate; Gamma-aminobutyric acid
Regulator family: GntR/MocR
Regulator locus tag: BPUM_0361
Regulog: GabR - Bacillales
Regulator type: Transcription factor
Regulation mode: repressor (activator)
Size: 3 genes in 1 operons
Method: comparative genomics reconstruction; positions are relative to the first gene's start codon

Regulated operons:
Operon gabT-gabP-gabD
  Site: TACCAT-(13)-TTGGTA-(10)-TACCAA at -86 (score 12.5)
  gabT (BPUM_0362): Gamma-aminobutyrate:alpha-ketoglutarate aminotransferase (EC 2.6.1.19)
  gabP (BPUM_0363): Gamma-aminobutyrate permease
  gabD (BPUM_0364): Succinate-semialdehyde dehydrogenase [NADP+] (EC 1.2.1.16)
